Pathway: glycolysis
Organism: Oryza sativa subsp. japonica (Rice)

Class: Carbohydrate degradation

Sub-pathway: D-glyceraldehyde 3-phosphate and glycerone phosphate from D-glucose
Step 1 of 4: Hexokinase-1, gene HXK1 (Os07g0446800), UniProt Q8LH82, EC 2.7.1.1
  a D-hexose + ATP => a D-hexose 6-phosphate + ADP + H(+) [RHEA:22740] PMID:16552590
  D-fructose + ATP => D-fructose 6-phosphate + ADP + H(+) [RHEA:16125] PMID:16552590
  D-glucose + ATP => D-glucose 6-phosphate + ADP + H(+) [RHEA:17825] PMID:16552590
  Evidence for the pathway: curator inference (PMID:16552590)
Step 1 of 4: Hexokinase-10, gene HXK10 (Os05g0375100), UniProt Q2KNB5, EC 2.7.1.1
  a D-hexose + ATP => a D-hexose 6-phosphate + ADP + H(+) [RHEA:22740] PMID:16552590
  D-fructose + ATP => D-fructose 6-phosphate + ADP + H(+) [RHEA:16125] PMID:16552590
  D-glucose + ATP => D-glucose 6-phosphate + ADP + H(+) [RHEA:17825] PMID:16552590
  Location: Plastid, chloroplast outer membrane; Single-pass membrane protein
  Function: Fructose and glucose phosphorylating enzyme.
  Evidence for the pathway: curator inference (PMID:16552590)
Step 1 of 4: Hexokinase-2, gene HXK2 (Os05g0532600), UniProt Q2KNB9, EC 2.7.1.1
  a D-hexose + ATP => a D-hexose 6-phosphate + ADP + H(+) [RHEA:22740] PMID:16552590
  D-fructose + ATP => D-fructose 6-phosphate + ADP + H(+) [RHEA:16125] PMID:16552590
  D-glucose + ATP => D-glucose 6-phosphate + ADP + H(+) [RHEA:17825] PMID:16552590
  Function: Fructose and glucose phosphorylating enzyme.
  Evidence for the pathway: curator inference (PMID:16552590)
Step 1 of 4: Hexokinase-3, gene HXK3 (Os01g0940100), UniProt Q2KNB4, EC 2.7.1.1
  a D-hexose + ATP => a D-hexose 6-phosphate + ADP + H(+) [RHEA:22740] PMID:16552590
  D-fructose + ATP => D-fructose 6-phosphate + ADP + H(+) [RHEA:16125] PMID:16552590
  D-glucose + ATP => D-glucose 6-phosphate + ADP + H(+) [RHEA:17825] PMID:16552590
  Location: Mitochondrion outer membrane; Single-pass membrane protein
  Function: Fructose and glucose phosphorylating enzyme (PubMed:16552590). Involved in the regulation of cell expansion in spikelet hulls, grain size, and gibberellin biosynthesis and homeostasis (PubMed:35941236).
  Evidence for the pathway: curator inference (PMID:16552590)
Step 1 of 4: Hexokinase-4, chloroplastic, gene HXK4 (Os07g0197100), UniProt Q6Z398, EC 2.7.1.1
  a D-hexose + ATP => a D-hexose 6-phosphate + ADP + H(+) [RHEA:22740] PMID:16552590
  D-fructose + ATP => D-fructose 6-phosphate + ADP + H(+) [RHEA:16125] PMID:16552590
  D-glucose + ATP => D-glucose 6-phosphate + ADP + H(+) [RHEA:17825] PMID:16552590
  Location: Plastid, chloroplast stroma
  Evidence for the pathway: curator inference (PMID:16552590)
Step 1 of 4: Hexokinase-5, gene HXK5 (Os05g0522500), UniProt Q5W676, EC 2.7.1.1
  a D-hexose + ATP => a D-hexose 6-phosphate + ADP + H(+) [RHEA:22740] PMID:16552590
  D-fructose + ATP => D-fructose 6-phosphate + ADP + H(+) [RHEA:16125] PMID:16552590
  D-glucose + ATP => D-glucose 6-phosphate + ADP + H(+) [RHEA:17825] PMID:16552590
  Location: Plastid, chloroplast outer membrane; Single-pass membrane protein
  Function: Fructose and glucose phosphorylating enzyme (PubMed:16552590). Functions as a glucose sensor for plant growth and photosynthesis (PubMed:19010999). Is essential for pollen development, germination, and tube growth (PubMed:31671177). Its activity is necessary for the starch utilization pathway during pollen germination and tube growth, as well as for starch biosynthesis during pollen maturation (PubMed:31671177).
  Evidence for the pathway: curator inference (PMID:16552590)
Step 1 of 4: Hexokinase-6, gene HXK6 (Os01g0742500), UniProt Q8LQ68, EC 2.7.1.1
  a D-hexose + ATP => a D-hexose 6-phosphate + ADP + H(+) [RHEA:22740] PMID:16552590
  D-fructose + ATP => D-fructose 6-phosphate + ADP + H(+) [RHEA:16125] PMID:16552590
  D-glucose + ATP => D-glucose 6-phosphate + ADP + H(+) [RHEA:17825] PMID:16552590
  Location: Plastid, chloroplast outer membrane; Single-pass membrane protein
  Evidence for the pathway: curator inference (PMID:16552590)
Step 1 of 4: Hexokinase-7, gene HXK7 (Os05g0187100), UniProt Q1WM16, EC 2.7.1.1
  a D-hexose + ATP => a D-hexose 6-phosphate + ADP + H(+) [RHEA:22740] PMID:16552590
  D-fructose + ATP => D-fructose 6-phosphate + ADP + H(+) [RHEA:16125] PMID:16552590
  D-glucose + ATP => D-glucose 6-phosphate + ADP + H(+) [RHEA:17825] PMID:16552590
  Location: Cytoplasm
  Function: Fructose and glucose phosphorylating enzyme (PubMed:16552590). Functions in sugar signaling via a glycolysis-dependent manner under aerobic conditions, but its signaling role is suppressed when oxygen is deficient (PubMed:25951042).
  Evidence for the pathway: curator inference (PMID:16552590)
Step 1 of 4: Hexokinase-8, gene HXK8 (Os01g0190400), UniProt Q1WM15, EC 2.7.1.1
  a D-hexose + ATP => a D-hexose 6-phosphate + ADP + H(+) [RHEA:22740] PMID:16552590
  D-fructose + ATP => D-fructose 6-phosphate + ADP + H(+) [RHEA:16125] PMID:16552590
  D-glucose + ATP => D-glucose 6-phosphate + ADP + H(+) [RHEA:17825] PMID:16552590
  Function: Fructose and glucose phosphorylating enzyme.
  Evidence for the pathway: curator inference (PMID:16552590)
Step 1 of 4: Hexokinase-9, gene HXK9 (Os01g0722700), UniProt Q2KNB7, EC 2.7.1.1
  a D-hexose + ATP => a D-hexose 6-phosphate + ADP + H(+) [RHEA:22740] PMID:16552590
  D-fructose + ATP => D-fructose 6-phosphate + ADP + H(+) [RHEA:16125] PMID:16552590
  D-glucose + ATP => D-glucose 6-phosphate + ADP + H(+) [RHEA:17825] PMID:16552590
  Location: Plastid, chloroplast outer membrane; Single-pass membrane protein
  Function: Fructose and glucose phosphorylating enzyme.
  Evidence for the pathway: curator inference (PMID:16552590)
Step 2 of 4: Glucose-6-phosphate isomerase, cytosolic A, gene Os03g0776000, UniProt P42862, EC 5.3.1.9
  alpha-D-glucose 6-phosphate = beta-D-fructose 6-phosphate [RHEA:11816] PMID:8722567
  Location: Cytoplasm
  Evidence for the pathway: curator inference
Step 2 of 4: Glucose-6-phosphate isomerase, cytosolic B, gene Os06g0256500, UniProt P42863, EC 5.3.1.9
  alpha-D-glucose 6-phosphate = beta-D-fructose 6-phosphate [RHEA:11816] PMID:8722567
  Location: Cytoplasm
  Function: Catalyzes the conversion of glucose-6-phosphate to fructose-6-phosphate, the second step in glycolysis, and the reverse reaction during gluconeogenesis.
  Evidence for the pathway: curator inference
Step 4 of 4: Fructose-bisphosphate aldolase, chloroplastic, gene ALDP (Os11g0171300), UniProt Q40677, EC 4.1.2.13
  beta-D-fructose 1,6-bisphosphate = D-glyceraldehyde 3-phosphate + dihydroxyacetone phosphate [RHEA:14729]
  Location: Plastid, chloroplast, plastoglobule
  Evidence for the pathway: curator inference
Step 4 of 4: Fructose-bisphosphate aldolase 1, cytoplasmic, gene FBA1 (Os05g0402700), UniProt P17784, EC 4.1.2.13
  beta-D-fructose 1,6-bisphosphate = D-glyceraldehyde 3-phosphate + dihydroxyacetone phosphate [RHEA:14729]
  Location: Cytoplasm, cytosol
  Evidence for the pathway: curator inference
Step 4 of 4: Fructose-bisphosphate aldolase 2, cytoplasmic, gene FBA2 (Os10g0163340), UniProt Q10A30, EC 4.1.2.13
  beta-D-fructose 1,6-bisphosphate = D-glyceraldehyde 3-phosphate + dihydroxyacetone phosphate [RHEA:14729]
  Location: Cytoplasm, cytosol
  Function: Fructose-bisphosphate aldolase that plays a key role in glycolysis and gluconeogenesis.
  Evidence for the pathway: curator inference
Step 4 of 4: Fructose-bisphosphate aldolase 3, cytoplasmic, gene FBA3 (Os01g0905800), UniProt Q5N725, EC 4.1.2.13
  beta-D-fructose 1,6-bisphosphate = D-glyceraldehyde 3-phosphate + dihydroxyacetone phosphate [RHEA:14729]
  Location: Cytoplasm, cytosol
  Function: Fructose-bisphosphate aldolase that plays a key role in glycolysis and gluconeogenesis.
  Evidence for the pathway: curator inference

Sub-pathway: D-glyceraldehyde 3-phosphate from glycerone phosphate
Step 1 of 1: Triosephosphate isomerase, cytosolic, gene TPI (Os01g0147900), UniProt P48494, EC 5.3.1.1
  D-glyceraldehyde 3-phosphate = dihydroxyacetone phosphate [RHEA:18585]
  Location: Cytoplasm

Sub-pathway: pyruvate from D-glyceraldehyde 3-phosphate
Step 1 of 5: Glyceraldehyde-3-phosphate dehydrogenase 1, cytosolic, gene GAPC1 (Os08g0126300), UniProt Q0J8A4, EC 1.2.1.12
  D-glyceraldehyde 3-phosphate + phosphate + NAD(+) = (2R)-3-phospho-glyceroyl phosphate + NADH + H(+) [RHEA:10300]
  Location: Cytoplasm
Step 1 of 5: Glyceraldehyde-3-phosphate dehydrogenase 2, cytosolic, gene GAPC2 (Os04g0486600), UniProt Q7FAH2, EC 1.2.1.12
  D-glyceraldehyde 3-phosphate + phosphate + NAD(+) = (2R)-3-phospho-glyceroyl phosphate + NADH + H(+) [RHEA:10300]
  Location: Cytoplasm
Step 1 of 5: Glyceraldehyde-3-phosphate dehydrogenase 3, cytosolic, gene GAPC3 (Os02g0601300), UniProt Q6K5G8, EC 1.2.1.12
  D-glyceraldehyde 3-phosphate + phosphate + NAD(+) = (2R)-3-phospho-glyceroyl phosphate + NADH + H(+) [RHEA:10300]
  Location: Cytoplasm
  Function: Key enzyme in glycolysis that catalyzes the first step of the pathway by converting D-glyceraldehyde 3-phosphate (G3P) into 3-phospho-D-glyceroyl phosphate. Essential for the maintenance of cellular ATP levels and carbohydrate metabolism (By similarity).
Step 4 of 5: Enolase, gene ENO1 (Os10g0167300), UniProt Q42971, EC 4.2.1.11
  (2R)-2-phosphoglycerate = phosphoenolpyruvate + H2O [RHEA:10164]
  Cofactors: Mg(2+)
  Location: Cytoplasm
Step 5 of 5: Pyruvate kinase 1, cytosolic, gene Os11g0148500, UniProt Q2RAK2, EC 2.7.1.40
  pyruvate + ATP = phosphoenolpyruvate + ADP + H(+) [RHEA:18157] PMID:21805151
  Cofactors: Mg(2+), K(+)
  Location: Cytoplasm, cytosol
  Function: Key regulatory enzyme of the glycolytic pathway that catalyzes the final step of glycolysis, converting ADP and phosphoenolpyruvate (PEP) to ATP and pyruvate by essentially irreversible transphosphorylation. Is critical for plant growth and development.
  Evidence for the pathway: curator inference
Step 5 of 5: Pyruvate kinase 2, cytosolic, gene Os12g0145700, UniProt Q2QXR8, EC 2.7.1.40
  pyruvate + ATP = phosphoenolpyruvate + ADP + H(+) [RHEA:18157]
  Cofactors: Mg(2+), K(+)
  Location: Cytoplasm, cytosol
  Evidence for the pathway: curator inference
